# FGF
Organism: Homo sapiens
Source: CellChatDB, pathway

Members (25):
- FGF1, FGF10, FGF16, FGF17, FGF18, FGF19, FGF2, FGF20, FGF21, FGF22, FGF23, FGF3, FGF4, FGF5, FGF6, FGF7, FGF8, FGF9, FGFR1, FGFR2, FGFR3, FGFR4, IL17RD, KL, KLB